# PnuR regulon

Organism: Shewanella putrefaciens CN-32
Source: RegPrecise 3
Regulator type: Transcription factor
Regulation mode: activator
Size: 3 genes in 1 operons
Method: comparative genomics reconstruction; positions are relative to the first gene's start codon

Regulated operons:
Operon SO4295-nupC2-nmrP
  Site: TAGGAGACAAATGTCCTCTG at -126 (score 5.4)
  SO4295 (Sputcn32_3486): NAD(P)H oxidoreductase YRKL (EC 1.6.99.-)
  nupC2 (Sputcn32_3487): Nucleoside permease NupC
  nmrP (Sputcn32_3488): N-Ribosylnicotinamide phosphorylase (EC 2.4.2.1), predicted

Biological process: NAD biosynthesis
Regulator family: CRP
Regulator locus tag: Sputcn32_3489
Regulog: PnuR - Shewanellaceae
